MNXR169291: reaction in the MetaNetX namespace

Reaction: AH2 + (5Z,8Z,11Z,14Z,17Z)-eicosapentaenoate + O2 = A + (15R)-hydroxy-(5Z,8Z,11Z,13E,17Z)-eicosapentaenoate + H2O
Not balanced or not checked.
Compounds:
- AH2 (MNXM1105763; chebi:17499), H4*, charge 0, SMILES [H][*]([H])([H])[H]
- (5Z,8Z,11Z,14Z,17Z)-eicosapentaenoate (MNXM727959; chebi:58562), C20H29O2, charge -1, SMILES CC/C=C\C/C=C\C/C=C\C/C=C\C/C=C\CCCC(=O)[O-]
- O2 (MNXM735438; chebi:15379), O2, charge 0, SMILES O=O
- A (MNXM35; chebi:13193), H4*, charge 0, SMILES [H][*]([H])([H])[H]
- (15R)-hydroxy-(5Z,8Z,11Z,13E,17Z)-eicosapentaenoate (MNXM733684; chebi:90819), C20H29O3, charge -1, SMILES CC/C=C\C[C@@H](O)/C=C/C=C\C/C=C\C/C=C\CCCC(=O)[O-]
- H2O (WATER; mnx:WATER), H2O, charge 0, SMILES [H]O[H]

The same reaction in each source database:
- Rhea 48840: (5Z,8Z,11Z,14Z,17Z)-eicosapentaenoate + AH2 + O2 = (15R)-hydroxy-(5Z,8Z,11Z,13E,17Z)-eicosapentaenoate + A + H2O
